dimethylarsinic acid (Homo sapiens): relations recorded in Comparative Toxicogenomics Database

dimethylarsinic acid is produced from Arsenic; arsenite(3-); methylarsonic acid.